Kinetic measurements of one enzymatic reaction
Escherichia coli: long-chain-fatty-acid---CoA ligase (EC 6.2.1.3), fadD (P69451). Source: Isolation and characterization of the multiple charge isoforms of acyl-CoA synthetase from Escherichia coli (PMID 3907712).
  forward direction; rate law Michaelis-Menten; pH 7.5, 37 °C; concentration(ATP) 0.0025 M, Km(Stearate) 1.7e-07 ± 1.4e-07 M, concentration(Coenzyme A) 0.0005 M
  forward direction; rate law Michaelis-Menten; pH 7.5, 37 °C; Km(Stearate) 9.1e-06 ± 3.3e-06 M, concentration(Coenzyme A) 0.0005 M, concentration(ATP) 0.0025 M
  forward direction; rate law Michaelis-Menten; pH 7.5, 37 °C; concentration(Coenzyme A) 0.0005 M, Km(Stearate) 2.8e-07 ± 1.3e-07 M, concentration(ATP) 0.0025 M
Rattus norvegicus: long-chain-fatty-acid---CoA ligase (EC 6.2.1.3), Acsl4 (O35547). Source: Long-chain acyl-CoA synthetase isoforms differ in preferences for eicosanoid species and long-chain fatty acids (PMID 28209804).
  forward direction; cofactor Mg2+; rate law Michaelis-Menten; recombinant; 37 °C; Vmax 0.04562 ± 0.00075 mol s^-1 g^-1, concentration(Coenzyme A) 0.0006 M, Km(Stearate) 2.9e-06 ± 2e-07 M, concentration(ATP) 0.01 M, concentration(Mg2+) 0.015 M, concentration(Stearate) 2.5e-06 to 0.0001 M
  forward direction; cofactor Mg2+; rate law Michaelis-Menten; recombinant; 37 °C; concentration(Mg2+) 0.015 M, Vmax 0.02067 ± 0.0004833 mol s^-1 g^-1, concentration(Stearate) 2.5e-06 to 0.0001 M, concentration(ATP) 0.01 M, Km(Stearate) 1.25e-05 ± 1e-06 M, concentration(Coenzyme A) 0.0006 M
Rattus norvegicus: long-chain-fatty-acid---CoA ligase (EC 6.2.1.3), Acsl5 (O88813). Source: Long-chain acyl-CoA synthetase isoforms differ in preferences for eicosanoid species and long-chain fatty acids (PMID 28209804).
  forward direction; cofactor Mg2+; rate law Michaelis-Menten; recombinant; 37 °C; Vmax 0.03607 ± 0.00065 mol s^-1 g^-1, Km(Stearate) 4.4e-06 ± 4e-07 M, concentration(ATP) 0.01 M, concentration(Stearate) 2.5e-06 to 0.0001 M, concentration(Coenzyme A) 0.0006 M, concentration(Mg2+) 0.015 M
Rattus norvegicus: long-chain-fatty-acid---CoA ligase (EC 6.2.1.3), Acsl1 (P18163). Source: Long-chain acyl-CoA synthetase isoforms differ in preferences for eicosanoid species and long-chain fatty acids (PMID 28209804).
  forward direction; cofactor Mg2+; rate law Michaelis-Menten; recombinant; 37 °C; concentration(Mg2+) 0.015 M, concentration(Stearate) 2.5e-06 to 0.0001 M, concentration(Coenzyme A) 0.0006 M, Vmax 0.0479 ± 0.001233 mol s^-1 g^-1, concentration(ATP) 0.01 M, Km(Stearate) 6.6e-06 ± 7e-07 M
  forward direction; cofactor Mg2+; rate law Michaelis-Menten; recombinant; 37 °C; concentration(Mg2+) 0.015 M, Vmax 0.03903 ± 0.001233 mol s^-1 g^-1, concentration(Stearate) 2.5e-06 to 0.0001 M, Km(Stearate) 1.15e-05 ± 1.3e-06 M, concentration(ATP) 0.01 M, concentration(Coenzyme A) 0.0006 M
Rattus norvegicus: long-chain-fatty-acid---CoA ligase (EC 6.2.1.3), Acsl6 (P33124). Source: Long-chain acyl-CoA synthetase isoforms differ in preferences for eicosanoid species and long-chain fatty acids (PMID 28209804).
  forward direction; cofactor Mg2+; rate law Michaelis-Menten; recombinant; 37 °C; concentration(Mg2+) 0.015 M, concentration(Coenzyme A) 0.0006 M, concentration(ATP) 0.01 M, Vmax 0.02875 ± 0.0005167 mol s^-1 g^-1, concentration(Stearate) 2.5e-06 to 0.0001 M, Km(Stearate) 4.4e-06 ± 4e-07 M
Rattus norvegicus: long-chain-fatty-acid---CoA ligase (EC 6.2.1.3), Acsl3 (Q63151). Source: Long-chain acyl-CoA synthetase isoforms differ in preferences for eicosanoid species and long-chain fatty acids (PMID 28209804).
  forward direction; cofactor Mg2+; rate law Michaelis-Menten; recombinant; 37 °C; concentration(ATP) 0.01 M, concentration(Mg2+) 0.015 M, Vmax 0.03498 ± 0.00055 mol s^-1 g^-1, concentration(Stearate) 2.5e-06 to 0.0001 M, Km(Stearate) 3.1e-06 ± 2e-07 M, concentration(Coenzyme A) 0.0006 M

Reaction: ATP + Coenzyme A + Stearate <-> Diphosphate + AMP + Stearoyl-CoA (SABIO-RK)
MetaNetX Reaction: MNXR153481
Rhea Reaction: 33618
MetaCyc Reaction: RXN-16380